Organism: Mus musculus

Receptors in cell-cell communication lists:
1. Cd4 (T-cell surface glycoprotein CD4): listed by CellChatDB v2; MHC-II signalling; cell-cell contact; KEGG: mmu04514

Ligand: H2-Oa